RASGEF1C (RasGEF domain family, member 1C)
Signalling relations curated in SPIKE. Organism: Homo sapiens.

Member of: RASGEFs (family)
Interacts with: TNK2 (IP) [PMID 16169070]